# ZMYND8
Type: protein
Organism: Homo sapiens
Identifier: Q9ULU4
Protein name: MYND-type zinc finger-containing chromatin reader ZMYND8

Curated causal relations that act on it:
1. ZMYND8 (MYND-type zinc finger-containing chromatin reader ZMYND8) up-regulates the activity of ZMYND8 by binding.
  Evidence (PMID 27477906; Homo sapiens, HEK-293 cell): We identified ZMYND8 as a transcriptional corepressor of the H3K4 demethylase JARID1D Co-immunoprecipitation between ectopically expressed FLAG-tagged JARID1D and endogenous ZMYND8 protein.
2. BRD2 (Bromodomain-containing protein 2) up-regulates the activity of ZMYND8 by relocalization.
  Evidence (PMID 29018219; Homo sapiens, HEK-293 cell): ZMYND8 and BRD2 therefore work together to protect H4Ac domains from HDAC activity. Further, when BRD2 was depleted, ZMYND8 accumulation was lost (Fig. 2e), indicating that either BRD2, or the underlying H4Ac, is required for ZMYND8 loading.